Pathway: S-adenosyl-L-methionine biosynthesis
Organism: Finegoldia magna (strain ATCC 29328 / DSM 20472 / WAL 2508) (Peptostreptococcus magnus)

Class: Amino-acid biosynthesis

Sub-pathway: S-adenosyl-L-methionine from L-methionine
Step 1 of 1: S-adenosylmethionine synthase, gene metK (FMG_1158), UniProt B0S2I6, EC 2.5.1.6
  L-methionine + ATP + H2O = S-adenosyl-L-methionine + phosphate + diphosphate [RHEA:21080]
  Cofactors: Mg(2+), K(+)
  Location: Cytoplasm
  Function: Catalyzes the formation of S-adenosylmethionine (AdoMet) from methionine and ATP. The overall synthetic reaction is composed of two sequential steps, AdoMet formation and the subsequent tripolyphosphate hydrolysis which occurs prior to release of AdoMet from the enzyme.
  Evidence for the pathway: by sequence model
